gentiodelphin biosynthesis (MetaCyc pathway)

9 reactions in ModelSEED biochemistry, ordered through shared intermediates.

1. UDP-glucose + Mirtillin => UDP + H+ + Delphin
  R07911, rxn07701; EC 2.4.1.-; dG'0 -18.2 +/- 0.5 kcal/mol (eQuilibrator)
2. UDP-glucose + Delphin => UDP + H+ + Delphinidin 3,5,3'-triglucoside
  UDP-glucose:anthocyanin 3'-O-beta-D-glucosyltransferase, rxn07702; EC 2.4.1.238; dG'0 -18.3 +/- 0.5 kcal/mol (eQuilibrator)
3. Caffeoyl-CoA + Delphinidin 3,5,3'-triglucoside <=> CoA + delphinidin 3-O-glucosyl-5-O-caffeoylglucoside-3'-O-glucoside
  RXN-8232.c, rxn24709; EC 2.3.1.-; dG'0 -2.5 +/- 0.6 kcal/mol (eQuilibrator)
4. Caffeoyl-CoA + delphinidin 3-O-glucosyl-5-O-caffeoylglucoside-3'-O-glucoside <=> CoA + Gentiodelphin
  RXN-8235.c, rxn24713; EC 2.3.1.-; dG'0 -2.5 +/- 0.6 kcal/mol (eQuilibrator)
5. Mirtillin + UDP-GLUCOSE => UDP + H+ + Delphin
  RXN-8228.c, rxn24707; EC 2.4.1.-; dG'0 -18.8 +/- 0.4 kcal/mol (eQuilibrator)
6. Delphin + UDP-GLUCOSE => UDP + H+ + Delphinidin 3,5,3'-triglucoside
  RXN-8231.c, rxn24708; EC 2.4.1.238; dG'0 -19.0 +/- 0.4 kcal/mol (eQuilibrator)
7. Caffeoyl-CoA + Delphin <=> CoA + delphinidin 3-O-glucosyl-5-O-caffeoylglucoside
  RXN-8233.c, rxn24710; EC 2.3.1.153; dG'0 -2.5 +/- 0.6 kcal/mol (eQuilibrator)
8. delphinidin 3-O-glucosyl-5-O-caffeoylglucoside + UDP-GLUCOSE => UDP + H+ + delphinidin 3-O-glucosyl-5-O-caffeoylglucoside-3'-O-glucoside
  RXN-8234.c, rxn24711; EC 2.4.1.-; dG'0 -19.0 +/- 0.4 kcal/mol (eQuilibrator)
9. UDP-glucose + delphinidin 3-O-glucosyl-5-O-caffeoylglucoside => UDP + H+ + delphinidin 3-O-glucosyl-5-O-caffeoylglucoside-3'-O-glucoside
  RXN-8234.c.metaexp.CPD-12575, rxn37350; EC 2.4.1.-; dG'0 -18.3 +/- 0.5 kcal/mol (eQuilibrator)

Classes: Anthocyanin Biosynthesis; Flavonoid Biosynthesis; Phenylpropanoid Derivative Biosynthesis; Secondary Metabolite Biosynthesis

Contained in: superpathway of anthocyanin biosynthesis (from delphinidin 3-O-glucoside)